Bile acid biosynthesis in Oryctolagus cuniculus (Rabbit)

Class: Lipid metabolism

Member: Sterol 26-hydroxylase, mitochondrial, gene CYP27A1, UniProt P17177, EC 1.14.15.15
  5beta-cholestane-3alpha,7alpha,12alpha-triol + 6 reduced [adrenodoxin] + 3 O2 + 5 H(+) => (25R)-3alpha,7alpha,12alpha-trihydroxy-5beta-cholestan-26-oate + 6 oxidized [adrenodoxin] + 4 H2O [RHEA:34631] PMID:2722778
  cholestanol + 2 reduced [adrenodoxin] + O2 + 2 H(+) => (25R)-26-hydroxycholestanol + 2 oxidized [adrenodoxin] + H2O [RHEA:53812]
  (25R)-3beta-hydroxycholest-5-en-7-one-26-al + 2 reduced [adrenodoxin] + O2 + H(+) => (25R)-3beta-hydroxycholest-5-en-7-one-26-oate + 2 oxidized [adrenodoxin] + H2O [RHEA:47380]
  (25R)-3beta,26-dihydroxycholest-5-en-7-one + 2 reduced [adrenodoxin] + O2 + 2 H(+) => (25R)-3beta-hydroxycholest-5-en-7-one-26-al + 2 oxidized [adrenodoxin] + 2 H2O [RHEA:47376]
  7-oxocholesterol + 2 reduced [adrenodoxin] + O2 + 2 H(+) => (25R)-3beta,26-dihydroxycholest-5-en-7-one + 2 oxidized [adrenodoxin] + H2O [RHEA:47344]
  calciol + 2 reduced [adrenodoxin] + O2 + 2 H(+) => calcidiol + 2 oxidized [adrenodoxin] + H2O [RHEA:46588]
  (25R)-5beta-cholestane-3alpha,7alpha,12alpha,26-tetrol + 2 reduced [adrenodoxin] + O2 + 2 H(+) => (25R)-3alpha,7alpha,12alpha-trihydroxy-5beta-cholestan-26-al + 2 oxidized [adrenodoxin] + 2 H2O [RHEA:40231] PMID:2722778
  2 reduced [adrenodoxin] + cholesterol + O2 + 2 H(+) => (25R)-cholest-5-ene-3beta,26-diol + 2 oxidized [adrenodoxin] + H2O [RHEA:46400]
  (25R)-3beta,4beta-dihydroxycholest-5-en-26-al + 2 reduced [adrenodoxin] + O2 + H(+) => (25R)-3beta,4beta-dihydroxycholest-5-en-26-oate + 2 oxidized [adrenodoxin] + H2O [RHEA:46436]
  (25R)-4beta,26-dihydroxycholesterol + 2 reduced [adrenodoxin] + O2 + 2 H(+) => (25R)-3beta,4beta-dihydroxycholest-5-en-26-al + 2 oxidized [adrenodoxin] + 2 H2O [RHEA:46432]
  4beta-hydroxycholesterol + 2 reduced [adrenodoxin] + O2 + 2 H(+) => (25R)-4beta,26-dihydroxycholesterol + 2 oxidized [adrenodoxin] + H2O [RHEA:46428]
  (25R)-3beta-hydroxy-5-cholesten-26-al + 2 reduced [adrenodoxin] + O2 + H(+) => (25R)-3beta-hydroxy-5-cholestenoate + 2 oxidized [adrenodoxin] + H2O [RHEA:45236]
  (25R)-cholest-5-ene-3beta,26-diol + 2 reduced [adrenodoxin] + O2 + 2 H(+) => (25R)-3beta-hydroxy-5-cholesten-26-al + 2 oxidized [adrenodoxin] + 2 H2O [RHEA:46092]
  (25R)-3alpha,7alpha,12alpha-trihydroxy-5beta-cholestan-26-al + 2 reduced [adrenodoxin] + O2 + H(+) => (25R)-3alpha,7alpha,12alpha-trihydroxy-5beta-cholestan-26-oate + 2 oxidized [adrenodoxin] + H2O [RHEA:34627] PMID:2722778
  5beta-cholestane-3alpha,7alpha,12alpha-triol + 2 reduced [adrenodoxin] + O2 + 2 H(+) => (25R)-5beta-cholestane-3alpha,7alpha,12alpha,26-tetrol + 2 oxidized [adrenodoxin] + H2O [RHEA:14373]
  Cofactors: heme
  Location: Mitochondrion inner membrane; Peripheral membrane protein
  Evidence for the pathway: experimental (PMID:2722778)
Member: Cytochrome P450 7A1, gene CYP7A1, UniProt P51542, EC 1.14.14.26, 1.14.14.23
  cholesterol + reduced [NADPH--hemoprotein reductase] + O2 => 7alpha-hydroxycholesterol + oxidized [NADPH--hemoprotein reductase] + H2O + H(+) [RHEA:21812] PMID:7751825
  4beta-hydroxycholesterol + reduced [NADPH--hemoprotein reductase] + O2 => 4beta,7alpha-dihydroxycholesterol + oxidized [NADPH--hemoprotein reductase] + H2O + H(+) [RHEA:46120]
  lathosterol + reduced [NADPH--hemoprotein reductase] + O2 => 7alpha,8alpha-epoxy-5alpha-cholestan-3beta-ol + oxidized [NADPH--hemoprotein reductase] + H2O + H(+) [RHEA:53256]
  lathosterol + reduced [NADPH--hemoprotein reductase] + O2 => 5alpha-cholestan-7-oxo-3beta-ol + oxidized [NADPH--hemoprotein reductase] + H2O + H(+) [RHEA:53252]
  7-dehydrocholesterol + reduced [NADPH--hemoprotein reductase] + O2 => 7-oxocholesterol + oxidized [NADPH--hemoprotein reductase] + H2O + H(+) [RHEA:53248]
  (24S)-hydroxycholesterol + reduced [NADPH--hemoprotein reductase] + O2 => (24S)-7alpha-dihydroxycholesterol + oxidized [NADPH--hemoprotein reductase] + H2O + H(+) [RHEA:46124]
  (24R)-hydroxycholesterol + reduced [NADPH--hemoprotein reductase] + O2 => (24R)-7alpha-dihydroxycholesterol + oxidized [NADPH--hemoprotein reductase] + H2O + H(+) [RHEA:16093]
  Cofactors: heme
  Location: Endoplasmic reticulum membrane; Single-pass membrane protein. Microsome membrane; Single-pass membrane protein
  Function: A cytochrome P450 monooxygenase involved in the metabolism of endogenous cholesterol and its oxygenated derivatives (oxysterols) (By similarity). Mechanistically, uses molecular oxygen inserting one oxygen atom into a substrate, and reducing the second into a water molecule, with two electrons provided by NADPH via cytochrome P450 reductase (CPR; NADPH-ferrihemoprotein reductase) (By similarity). Functions as a critical regulatory enzyme of bile acid biosynthesis and cholesterol homeostasis (Probable). Catalyzes the hydroxylation of carbon hydrogen bond at 7-alpha position of cholesterol, a rate-limiting step in cholesterol catabolism and bile acid biosynthesis (Probable). 7-alpha hydroxylates several oxysterols, including 4beta-hydroxycholesterol and 24-hydroxycholesterol (By similarity). Catalyzes the oxidation of the 7,8 double bond of 7-dehydrocholesterol and lathosterol with direct and predominant formation of the 7-keto derivatives (By similarity).
  Evidence for the pathway: curator inference (PMID:7751825)
Member: 7-alpha-hydroxycholest-4-en-3-one 12-alpha-hydroxylase, gene CYP8B1, UniProt O02766, EC 1.14.14.139
  7alpha-hydroxycholest-4-en-3-one + reduced [NADPH--hemoprotein reductase] + O2 => 7alpha,12alpha-dihydroxycholest-4-en-3-one + oxidized [NADPH--hemoprotein reductase] + H2O + H(+) [RHEA:46752] PMID:1400444, PMID:8943286
  5beta-cholestane-3alpha,7alpha-diol + reduced [NADPH--hemoprotein reductase] + O2 => 5beta-cholestane-3alpha,7alpha,12alpha-triol + oxidized [NADPH--hemoprotein reductase] + H2O + H(+) [RHEA:15261] PMID:6811268
  (25R)-3alpha,7alpha-dihydroxy-5beta-cholestan-26-oate + reduced [NADPH--hemoprotein reductase] + O2 => (25R)-3alpha,7alpha,12alpha-trihydroxy-5beta-cholestan-26-oate + oxidized [NADPH--hemoprotein reductase] + H2O + H(+) [RHEA:82331]
  chenodeoxycholate + reduced [NADPH--hemoprotein reductase] + O2 => cholate + oxidized [NADPH--hemoprotein reductase] + H2O + H(+) [RHEA:65700]
  Cofactors: heme
  Regulation: Up-regulated upon treatment with streptozotocin.
  Location: Endoplasmic reticulum membrane; Single-pass membrane protein. Microsome membrane; Single-pass membrane protein
  Function: Sterol 12-alpha-hydroxylase involved in primary bile acid biosynthesis by catalyzing the 12alpha-hydroxylation of key intermediates including 7alpha-hydroxycholest-4-en-3-one, 3alpha,7alpha-dihydroxy-5beta-cholestan-26-oate and chenodeoxycholate along the classic pathway (PubMed:1400444, PubMed:8943286). May also hydroxylate 5beta-cholestane-3alpha,7alpha-diol (PubMed:6811268). Functions as a monooxygenase, inserting one atom of molecular oxygen into substrates while reducing the second to water, using electrons supplied by NADPH via cytochrome P450 reductase (CPR) (PubMed:1400444, PubMed:8943286). Controls biliary balance of cholic acid and chenodeoxycholic acid, thereby regulating intestinal absorption of dietary lipids (By similarity).
  Evidence for the pathway: by similarity
